Pathway: ubiquinone biosynthesis
Organism: Yersinia pestis

Class: Cofactor biosynthesis

Member: 4-hydroxybenzoate octaprenyltransferase, gene ubiA (YPO0311), UniProt Q7CKP5, EC 2.5.1.39
  all-trans-octaprenyl diphosphate + 4-hydroxybenzoate = 4-hydroxy-3-(all-trans-octaprenyl)benzoate + diphosphate [RHEA:27782]
  Cofactors: Mg(2+)
  Location: Cell inner membrane; Multi-pass membrane protein
  Function: Catalyzes the prenylation of para-hydroxybenzoate (PHB) with an all-trans polyprenyl group. Mediates the second step in the final reaction sequence of ubiquinone-8 (UQ-8) biosynthesis, which is the condensation of the polyisoprenoid side chain with PHB, generating the first membrane-bound Q intermediate 3-octaprenyl-4-hydroxybenzoate.
  Evidence for the pathway: by sequence model
Member: Chorismate pyruvate-lyase, gene ubiC (YPO0310), UniProt Q8ZJ20, EC 4.1.3.40
  chorismate = 4-hydroxybenzoate + pyruvate [RHEA:16505]
  Location: Cytoplasm
  Evidence for the pathway: by sequence model
Member: 3-octaprenyl-4-hydroxybenzoate carboxy-lyase, gene ubiD (YPO3769), UniProt Q0WAP0, EC 4.1.1.98
  a 4-hydroxy-3-(all-trans-polyprenyl)benzoate + H(+) = a 2-(all-trans-polyprenyl)phenol + CO2 [RHEA:41680]
  Cofactors: prenylated FMN, Mn(2+)
  Location: Cell membrane; Peripheral membrane protein
  Evidence for the pathway: by sequence model
Member: Ubiquinone/menaquinone biosynthesis C-methyltransferase UbiE, gene ubiE (YPO3781), UniProt Q8D1I3, EC 2.1.1.163, 2.1.1.201
  a 2-demethylmenaquinol + S-adenosyl-L-methionine = a menaquinol + S-adenosyl-L-homocysteine + H(+) [RHEA:42640]
  a 2-methoxy-6-(all-trans-polyprenyl)benzene-1,4-diol + S-adenosyl-L-methionine = a 5-methoxy-2-methyl-3-(all-trans-polyprenyl)benzene-1,4-diol + S-adenosyl-L-homocysteine + H(+) [RHEA:28286]
  Evidence for the pathway: by sequence model
Member: Ubiquinone biosynthesis O-methyltransferase, gene ubiG (YPO1215), UniProt Q8ZGR6, EC 2.1.1.222, 2.1.1.64
  a 3-demethylubiquinol + S-adenosyl-L-methionine = a ubiquinol + S-adenosyl-L-homocysteine + H(+) [RHEA:44380]
  a 3-(all-trans-polyprenyl)benzene-1,2-diol + S-adenosyl-L-methionine = a 2-methoxy-6-(all-trans-polyprenyl)phenol + S-adenosyl-L-homocysteine + H(+) [RHEA:31411]
  Function: O-methyltransferase that catalyzes the 2 O-methylation steps in the ubiquinone biosynthetic pathway.
  Evidence for the pathway: by sequence model
Regulator: Probable protein kinase UbiB, gene ubiB (YPO3779), UniProt Q8ZAM1, EC 2.7.-.-
  Location: Cell inner membrane; Single-pass membrane protein
  Function: Is probably a protein kinase regulator of UbiI activity which is involved in aerobic coenzyme Q (ubiquinone) biosynthesis.
